Pathway: D-alanine biosynthesis
Organism: Hamiltonella defensa subsp. Acyrthosiphon pisum (strain 5AT)

Class: Amino-acid biosynthesis

Sub-pathway: D-alanine from L-alanine
Step 1 of 1: Alanine racemase, gene alr (HDEF_0679), UniProt C4K4C4, EC 5.1.1.1
  L-alanine = D-alanine [RHEA:20249]
  Cofactors: pyridoxal 5'-phosphate
  Function: Catalyzes the interconversion of L-alanine and D-alanine. May also act on other amino acids.
  Evidence for the pathway: by sequence model
